Organism: Arabidopsis thaliana

Ligands in cell-cell communication lists:
CLV3 (Protein CLAVATA 3): listed by PlantPhoneDB; from STRING
GRP-3: listed by PlantPhoneDB; from STRING; from IntAct; from BIOGRID

Receptor: KAPP
Protein name: Protein phosphatase 2C 70